Relations of Homo sapiens SLC16A14 in Comparative Toxicogenomics Database, through Pathway Commons
Pathway Commons computed the links between genes from records about chemicals. Many just mean that two genes share a chemical or a treatment in the cited papers.

SLC16A14 has its expression controlled by NOG [PMID 27188386]; TGFB1 [PMID 30165855].
SLC16A14 is affected by (-)-demecolcine [PMID 23649840]; 17beta-estradiol [PMID 30165855, 31614463]; 2,2',5,5'-tetrachlorobiphenyl [PMID 36804509]; 2,3,7,8-tetrachlorodibenzodioxine [PMID 27913140]; Arsenic [PMID 25304211]; CGP 52608 [PMID 28238834]; Copper [PMID 20971185]; N-methyl-4-phenylpyridinium [PMID 24810058, 28801915]; S-(1,2-dichlorovinyl)-L-cysteine [PMID 35811015]; Vincristine [PMID 23649840]; aflatoxin B1 [PMID 30157460]; all-trans-retinoic acid [PMID 33167477]; belinostat [PMID 26272509, 27188386]; benzo[a]pyrene diol epoxide I [PMID 19150397]; bis(2-ethylhexyl) phthalate [PMID 31163220]; bisphenol A [PMID 29275510, 30816183]; butan-1-ol [PMID 29432896]; calcitriol [PMID 21592394]; cyclosporin A [PMID 27989131]; dorsomorphin [PMID 27188386]; entinostat [PMID 26272509, 27188386]; ethanol [PMID 29432896, 31059573]; ethyl methanesulfonate [PMID 23649840]; fenfluramine [PMID 22140631]; formaldehyde [PMID 23649840].
SLC16A14 is affected by leflunomide [PMID 28988120]; lipopolysaccharide [PMID 35811015]; methyl methanesulfonate [PMID 23649840]; methylmercury chloride [PMID 28001369]; niclosamide [PMID 36318118]; ozone [PMID 35430440]; panobinostat [PMID 26272509, 27188386]; potassium chromate [PMID 22714537]; rotenone [PMID 29955902]; sodium arsenite [PMID 34032870]; sulforaphane [PMID 31838189]; sunitinib [PMID 31533062]; temozolomide [PMID 31758290]; testosterone [PMID 21592394]; thimerosal [PMID 27188386]; trichostatin A [PMID 24935251, 26272509, 27188386]; valproic acid [PMID 23179753, 24935251, 25979313, 27188386, 28001369]; zoledronic acid [PMID 24714768].
SLC16A14 is in a complex with RORA.